Reaction catalysed:
- beta-D-fructose 6-phosphate + ATP = beta-D-fructose 2,6-bisphosphate + ADP + H(+)
Rhea reactions: beta-D-fructose 6-phosphate + ATP = beta-D-fructose 2,6-bisphosphate + ADP + H(+) (RHEA:15653)

Swiss-Prot proteins (27 in 12 organisms):
- Aquarana catesbeiana (American bullfrog) (Rana catesbeiana): Q91309
- Arabidopsis thaliana (Mouse-ear cress): FKFBP (Q9MB58)
- Bos taurus (Bovine): PFKFB1 (P49872), PFKFB2 (P26285), PFKFB3 (Q28901)
- Caenorhabditis elegans: pfkb-1.2 (Q21122)
- Gallus gallus (Chicken): Q91348
- Homo sapiens (Human): PFKFB1 (P16118), PFKFB2 (O60825), PFKFB3 (Q16875), PFKFB4 (Q16877)
- Macaca fascicularis (Crab-eating macaque) (Cynomolgus monkey): PFKFB4 (Q4R8B6)
- Mus musculus (Mouse): Pfkfb1 (P70266), Pfkfb2 (P70265), Pfkfb4 (Q6DTY7)
- Pongo abelii (Sumatran orangutan) (Pongo pygmaeus abelii): PFKFB2 (Q5NVT1), PFKFB3 (Q5R9C1)
- Rattus norvegicus (Rat): Pfkfb1 (P07953), Pfkfb2 (Q9JJH5), Pfkfb3 (O35552), Pfkfb4 (P25114)
- Saccharomyces cerevisiae (strain ATCC 204508 / S288c) (Baker's yeast): PFK26 (P40433), PFK27 (Q12471), YLR345W (Q06137)
- Schizosaccharomyces pombe (strain 972 / ATCC 24843) (Fission yeast): SPAC222.13c (Q9UTE1), SPAPB17E12.14c (Q8TFH0), SPAC144.17c (Q9UTK9)

This is EC 2.7.1.105, 6-phosphofructo-2-kinase.
Other names: phosphofructokinase 2
Class: Transferases (EC 2.-.-.-) > Transferring phosphorus-containing groups (EC 2.7.-.-) > Phosphotransferases with an alcohol group as acceptor (EC 2.7.1.-)
Comments:
- Not identical with EC 2.7.1.11.
- The enzyme copurifies with EC 3.1.3.46.
